Reaction: UDP (MNXM1102128) + H(+) (MNXM1) + 3-O-(N-acetyl-alpha-D-glucosaminyl-(1->4)-beta-D-glucuronosyl-(1->3)-beta-D-galactosyl-(1->3)-beta-D-galactosyl-(1->4)-beta-D-xylosyl)-L-serine residue (MNXM730637) = UDP-N-acetyl-alpha-D-glucosamine (MNXM1104529) + 3-O-(beta-D-glucuronosyl-(1->3)-beta-D-galactosyl-(1->3)-beta-D-galactosyl-(1->4)-beta-D-xylosyl)-L-serine residue (MNXM730348)
Mass and charge balanced.
Compounds:
- UDP (MNXM1102128; chebi:58223), C9H11N2O12P2, charge -3, SMILES O=C1C=CN([C@@H]2O[C@H](COP(=O)([O-])OP(=O)([O-])[O-])[C@@H](O)[C@H]2O)C(=O)N1
- H(+) (MNXM1; mnx:PROTON), H, charge 1, SMILES [H+]
- 3-O-(N-acetyl-alpha-D-glucosaminyl-(1->4)-beta-D-glucuronosyl-(1->3)-beta-D-galactosyl-(1->3)-beta-D-galactosyl-(1->4)-beta-D-xylosyl)-L-serine residue (MNXM730637; chebi:132104), C34H53N2O27*2, charge -1, SMILES [*]N[C@@H](CO[C@@H]1OC[C@@H](O[C@@H]2O[C@H](CO)[C@H](O)[C@H](O[C@@H]3O[C@H](CO)[C@H](O)[C@H](O[C@@H]4O[C@H](C(=O)[O-])[C@@H](O[C@H]5O[C@H](CO)[C@@H](O)[C@H](O)[C@H]5NC(C)=O)[C@H](O)[C@H]4O)[C@H]3O)[C@H]2O)[C@H](O)[C@H]1O)C([*])=O
- UDP-N-acetyl-alpha-D-glucosamine (MNXM1104529; chebi:57705), C17H25N3O17P2, charge -2, SMILES CC(=O)N[C@H]1[C@@H](OP(=O)([O-])OP(=O)([O-])OC[C@H]2O[C@@H](N3C=CC(=O)NC3=O)[C@H](O)[C@@H]2O)O[C@H](CO)[C@@H](O)[C@@H]1O
- 3-O-(beta-D-glucuronosyl-(1->3)-beta-D-galactosyl-(1->3)-beta-D-galactosyl-(1->4)-beta-D-xylosyl)-L-serine residue (MNXM730348; chebi:132093), C26H40NO22*2, charge -1, SMILES [*]N[C@@H](CO[C@@H]1OC[C@@H](O[C@@H]2O[C@H](CO)[C@H](O)[C@H](O[C@@H]3O[C@H](CO)[C@H](O)[C@H](O[C@@H]4O[C@H](C(=O)[O-])[C@@H](O)[C@H](O)[C@H]4O)[C@H]3O)[C@H]2O)[C@H](O)[C@H]1O)C([*])=O

The same reaction in each source database:
- MetaCyc: UDP-N-acetyl-alpha-D-glucosamine + a 3-O-[beta-D-GlcA-(1->3)-beta-D-Gal-(1->3)-beta-D-Gal-(1->4)-beta-D-Xyl]-[core protein] => a 3-O-[alpha-D-GlcNAc-(1->4)-beta-D-GlcA-(1->3)-beta-D-Gal-(1->3)-beta-D-Gal-(1->4)-beta-D-Xyl]-[core protein] + H+ + UDP
- ModelSEED: UDP-N-acetylglucosamine + GlcA-Gal-Gal-Xyl-Proteins = UDP + GlcNAc-GlcA-Gal-Gal-Xyl-Protein

Names: glucuronyl-galactosyl-proteoglycan 4-alpha-N-acetylglucosaminyltransferase; 2.4.1.223-RXN.c; UDP-N-acetyl-D-glucosamine:beta-D-glucuronosyl-(1->3)-beta-D-galactosyl-(1->3)-beta-D-galactosyl-(1->4)-beta-D-xylosyl-proteoglycan 4IV-alpha-N-acetyl-D-glucosaminyltransferase; alpha-N-acetylglucosaminyltransferase I; alpha1,4-N-acetylglucosaminyltransferase; glucuronosylgalactosyl-proteoglycan 4-alpha-N-acetylglucosaminyltransferase; 2.4.1.223-RXN.e; glucuronosyl-galactosyl-proteoglycan 4-alpha-N-acetylglucosaminyltransferase
EC numbers: 2.4.1.223 (glucuronosyl-galactosyl-proteoglycan 4-alpha-N-acetylglucosaminyltransferase)
Source identifiers: MetaCyc 2.4.1.223-RXN, ModelSEED rxn17572, ModelSEED rxn27515
MetaNetX MNXR149419
